vdrb (ZFIN:ZDB-GENE-080403-10)
GO-CAM causal activity model. Organism: Danio rerio.

Annotated activities:
- vdrb acts causally upstream of or within otic vesicle development [mutant phenotype: PMID 27526995]
- vdrb acts causally upstream of or within heart looping [mutant phenotype: PMID 26797277]
- vdrb acts causally upstream of or within heart jogging [mutant phenotype: PMID 26797277]
- vdrb acts causally upstream of or within inner ear receptor cell development [mutant phenotype: PMID 27526995]
- vdrb has nuclear receptor activity [direct assay: PMID 25279795]
Other statements:
- vdrb (contributes to DNA-binding transcription factor activity) [direct assay: PMID 25279795]
- vdrb (contributes to vitamin D response element binding) [direct assay: PMID 25279795]